Pathway figure: Tongue squamous cell carcinoma (TSCC) cell-derived exosomes exhibit elevated miR-21-5p levels
Paper: Tongue squamous cell carcinoma-derived exosomes miR-21-5p affect tumor progression via promoting M2 macrophage polarization. Zixian Xu, et al. Noncoding RNA Res. 2025 Aug;13(NA). PMC12166758, F6
Possible Homo sapiens genes, matched automatically to the figure's text: TBX1, IK, DYRK3, MAPK3, MAPK1

Caption: Tongue squamous cell carcinoma (TSCC) cell-derived exosomes exhibit elevated miR-21-5p levels. Upon internalization by M0 macrophages, exosomal miR-21-5p suppresses ERK1/2 signaling pathway, thereby driving M2 polarization. These M2-macrophages then critically enhance TSCC cell proliferation, invasion, and migration while suppressing their response to cisplatin-induced apoptosis
